Glycerol degradation via glycerol kinase pathway in Escherichia coli (strain SE11)

Class: Polyol metabolism

Sub-pathway: glycerone phosphate from sn-glycerol 3-phosphate (anaerobic route)
Step 1 of 1: Anaerobic glycerol-3-phosphate dehydrogenase subunit B, gene glpB (ECSE_2504), UniProt B6I7H1, EC 1.1.5.3
  a quinone + sn-glycerol 3-phosphate = dihydroxyacetone phosphate + a quinol [RHEA:18977]
  Cofactors: FMN
  Evidence for the pathway: by sequence model
